Relations of Homo sapiens NTMT2 in Comparative Toxicogenomics Database, through Pathway Commons

NTMT2 is affected by benzo[a]pyrene [PMID 27901495]; iron dichloride [PMID 35984750]; valproic acid [PMID 29154799].